A mathematical model


Rules and equations
- Ssteady = (Keq^3 * O2 + Keq^2 * O2^2 * 3 + Keq * O2^3 * 3 + O2^4) / (Keq^4 + Keq^3 * O2 * 4 + Keq^2 * O2^2 * 6 + Keq * O2^3 * 4 + O2^4)
- SHill = (O2 / Kpref)^2.7 / ((KpO / Kpref)^2.7 + (O2 / Kpref)^2.7)
- G = O2 / Keq
- SSG = G / (1 + G)
- Kp1 = Keq * 0.25
- Kp2 = Keq * 0.666667
- Kp3 = Keq * 1.5
- Kp4 = Keq * 4
- k1 = k_1 / Kp1
- k2 = k_2 / Kp2
- k3 = k_3 / Kp3
- k4 = k_4 / Kp4
- d(O2)/dt = rate
- Hb = HbTot - HbO - HbO2 - HbO3 - HbO4
- d(HbO)/dt = k1 * O2 * Hb - k_1 * HbO
- d(HbO2)/dt = k2 * O2 * HbO - k_2 * HbO2
- d(HbO3)/dt = k3 * O2 * HbO2 - k_3 * HbO3
- d(HbO4)/dt = k4 * O2 * HbO3 - k_4 * HbO4
- SHb = (HbO + HbO2 * 2 + HbO3 * 3 + HbO4 * 4) / HbTot * 0.25

Parameters
k_4 = 10 s^-1; k_3 = 10 s^-1; k_2 = 10 s^-1; k_1 = 10 s^-1; Keq = 10 mmHg; Kpref = 1 mmHg; HbTot = 1 mmHg; rate = 1 mmHg/s; O2 = 0 mmHg; Cin mM; HbO = 0 mmHg; HbO4 = 0 mmHg
HbO3 = 0 mmHg; HbO2 = 0 mmHg; KpO = 10 mmHg

This is HbIndep_0 (Physiome JSim model).



MODEL NUMBER: 0029 MODEL NAME: HbIndep SHORT DESCRIPTION: Model for slow ligand binding to 4 independent non-cooperative, identical, sites without reaction. reference when slow binding is occurring DETAILED DESCRIPTION: A protein with 4 independent binding sites, without cooperatively, can be empty or fully saturated with a ligand, i.e., all of its binding sites can be occupied at high concentrations. The fractional saturation is calculated here by three similar means, and compared with the result using a Hill coefficient of 2.7. The value is chosen because the Hill equation with nH = 2.7 fits oxyhemoglobin saturation curves well.
The math is based on the equation for single site binding, modified in recognition that there are 4 sites available to fill, and when one is filled, only 3 remain, reducing the odds from 4 to 3, and so on. The generic substrate is represented here by the liganding molecule O2 and the 4- binding site protein by Hb. Fully occupied oxyhemoglobin is Hb(O2)_4. In the model, the notation HbO = Hb(O2)_1, HbO2 = Hb(O2)_2, etc. At any given ligand concentration all 5 forms of Hb may exist: Hb, HbO, HbO2, HbO3, and HbO4. The sum of the products of the relative concentrations of each of these times the # of ligands being carried in each form is divided by 4 gives the fractional saturation, SHb.
This model serves as a basis of cooperativity models wherein the filling of the first and successive sites causes (by cooperativity = positive feedback through molecular conformational rearrangement) successively higher affinities. See Hbcoop.proj, #30.
SHORTCOMINGS/GENERAL COMMENTS: For oxygen, as opposed to a generic ligand, one should compare saturation curve with the more general formulation of Dash and Bassingthwaighte which accounts for CO2, pH, DPG, and Temperature:
Dash RK and Bassingthwaighte JB. Blood HbO2 and HbCO2 dissociation curves at varied O2, CO2, pH, 2,3-DPG and temperature levels. Ann Biomed Eng 32(12): 1676-1693, 2004.
This model could be used in blood-tissue exchange models (convection-diffusion-reaction models as described by: Dash RK and Bassingthwaighte JB. Simultaneous blood-tissue exchange of oxygen, carbon dioxide, bicarbonate and hydrogen ion. Ann Biomed Eng 34(7): 1129-1148. 2006.
KEY WORDS: hemoglobin, oxygen, carbon dioxide, saturation, Haldane, Bohr, acidity, pH, blood gases, Hill equation, solubility, cooperativity, Data
REFERENCES:
Hill AV: The diffusion of oxygen and lactic acid through tissues. Proc R Soc Lond (Biol) 104: 39-96, 1928.
Adair GS: The hemoglobin system. VI. The oxygen dissociation curve of hemoglobin. J Biol Chem 63: 529-545, 1925.
Hill AV: The possible effects of the aggregation of the molecules of haemoglobin on its dissociation curves. J Physiol 40: iv-vii, 1910
Hill R: Oxygen dissociation curves of muscle hemoglobin. Proc Roy Soc Lond B 120: 472-480, 1936.
Keener J and Sneyd J: Mathematical Physiology. New York, NY: Springer-Verlag, 1998, 766 pp.
Roughton FJW, Deland EC, Kernohan JC, and Severinghaus JW: Some recent studies of the oxyhemoglobin dissociation curve of human blood under physiological conditions and the fitting of the Adair equation to the standard curve. In: Oxygen Affinity of Hemoglobin and Red Cell Acid Base Status. Proceedings of the Alfred Benzon Symposium IV Held at the Premises of the Royal Danish Academy of Sciences and Letters, Copenhagen 17-22 May, 1971, edited by Rorth M and Astrup P. Copenhagen: Munksgaard, 1972, p. 73-81.
Winslow RM, Swenberg M-L, Berger RL, Shrager RI, Luzzana M, Samaja M,and Rossi-Bernardi L: Oxygen equilibrium curve of normal human blood and its evaluation by Adair's equation. J Biol Chem 252: 2331-2337, 1977.
REVISION HISTORY: Original Author : JBB Date: 01/12/09 Revised by : BEJ Date: 09/Jun/2010 Revision: 1) Update comments 2) Update param set for Severinghaus fit. Revised by BEJ: Date: 26/Feb/10: add keyword Data Revised by JBB: 14.09.18 (yr.mo.day) for description. Code is unchanged.